IGLV: pathway-derived functional interactions
Reactome functional interaction network. Organism: Homo sapiens.

- IGLV acts on [catalysis, same complex, shared input] VAV2, VAV3.
- IGLV acts on [catalysis] C2, C4A, C4B, GAB2, GRAP2, ITK, LAT, LAT2, LCP2, PRKCQ, RAC1, SHC1, TEC.
- IGLV acts on and is acted on by [activation, catalysis, same complex, shared input] C1QA, C1QB, C1QC.
- IGLV acts on and is acted on by [catalysis, same complex, shared input] BLNK, BTK, CD247, CD3G, CD79A, CD79B, FCGR1A, FCGR2A, FCGR3A, GRB2, IGHD, IGHG1, IGHG2, IGHG3, IGHG4, IGHM, IGHV, IGHV1-2, IGHV1-46, IGHV1-69, IGHV2-5, IGHV2-70, IGHV3-11, IGHV3-13, IGHV3-23, IGHV3-30, IGHV3-33, IGHV3-48, IGHV3-53, IGHV3-7, IGHV3-9, IGHV4-34, IGHV4-39, IGHV4-59, IGHV7-81, IGKC, NCK1, PLCG1, PLCG2, SH3KBP1, SOS1, VAV1.
- IGLV acts on and is acted on by [catalysis, shared input] IGKV1-12, IGKV1-16, IGKV1-17, IGKV1-33, IGKV1-39, IGKV1-5, IGKV1D-12, IGKV1D-16, IGKV2-29, IGKV2-30, IGKV2D-28, IGKV2D-30, IGKV2D-40, IGKV3-11, IGKV3-15, IGKV3-20, IGKV3D-20, IGKV4-1, IGKV5-2, IGLC1, IGLC2, IGLC3, IGLC6, IGLC7, IGLV1-40, IGLV1-44, IGLV1-47, IGLV1-51, IGLV2-11, IGLV2-14, IGLV2-23, IGLV2-8, IGLV3-1, IGLV3-19, IGLV3-21, IGLV3-25, IGLV3-27, IGLV6-57, IGLV7-43, V1-11, V1-13, V1-16, V1-20, V1-3, V1-5, V1-7, V1-9, V2-11, V2-15, V2-17, V2-19, V2-8, V3-2, V3-3, V3-4, V4-1, V4-2, V4-6, V5-1, V5-4, V5-6.
- IGLV inhibits (-) and is acted on by [catalysis, inhibition, same complex] LYN.
- IGLV inhibits (-) and is acted on by [catalysis, inhibition] BLK, FYN.
- IGLV is acted on by [activation] CRP.
- IGLV is acted on by [catalysis, inhibition, same complex, shared input] SYK.
- IGLV is acted on by [catalysis] FGR, HCK, SRC, YES1.
- IGLV is functionally linked, without direction, to [same complex, same reaction, shared input] CD22, PTPN6.
- IGLV is functionally linked, without direction, to [same complex, shared input] CRK, DOCK1, ELMO1, ELMO2, FCAMR, FCER1A, FCER1G, FCGR2B, MS4A2, PIK3CA, PIK3CB, PIK3R1, PIK3R2, SERPING1.
- IGLV is functionally linked, without direction, to [same complex] AMBP, C1R, C1S, IGHA1, IGHA2, IGHE, JCHAIN.
- IGLV is functionally linked, without direction, to [shared input] ACTR2, ACTR3, ARPC1A, ARPC1B, ARPC2, ARPC3, ARPC4, ARPC5, MYH2, MYO1C.